MNXR153325: 2-O-(3'-hydroxy)geranyl-3-O-geranyl-sn-glycerol synthase

Reaction: diphosphate + 2-O-(3'-hydroxy)geranyl-3-O-geranyl-sn-glycerol = 3-hydroxy-geranylgeranyl diphosphate + (S)-3-O-geranylgeranylglyceryl phosphate
Not balanced or not checked.

The same reaction in each source database:
- ModelSEED rxn10486 (2-O-(3'-hydroxy)geranyl-3-O-geranyl-sn-glycerol synthase; 2-O-(3'-hydroxy)geranyl-3-O-geranyl-sn-glycerol synthase; DGGGPS2): 3-hydroxy-geranylgeranyl diphosphate + (S)-3-O-geranylgeranylglyceryl phosphate = PPi + 2-O-(3'-hydroxy)geranyl-3-O-geranyl-sn-glycerol
